Oliveira2022 - GSM Model of the Xylella fastidiosa’s_iMS508 (BioModels MODEL2205020002): Non enzymatic
Organism: Xylella fastidiosa
2 reactions and 1 gene.

reaction | equation | compartment | EC | gene rule | PMID
R03314__cytop: L-Glutamate5-semialdehyde<=>(S)-1-Pyrroline-5-carboxylate+H2O | L-Glutamate 5-semialdehyde <-> (S)-1-Pyrroline-5-carboxylate + H2O | cytoplasmic | - | - | -
R02670__cytop: 23-Hydroxyanthranilate+4Oxygen=>Cinnavalininate+2O2.-+2Hydrogenperoxide+2H+ | 2 3-Hydroxyanthranilate + 4 Oxygen -> Cinnavalininate + 2 Hydrogen peroxide + 2 O2.- + 2 H+ | cytoplasmic | 1.11.1.21, 1.11.1.6 | katG | -